Norethynodrel (USAN)
KEGG drug D05207
Also called: Noretynodrel (INN)

Properties:
Formula: C20H26O2
Exact mass: 298.1933
Mol weight: 298.42

Efficacy:
Menstruation disorder agent

Targets:
NR3C3 (PGR)

Pathways of the targets:
Oocyte meiosis (hsa04114)
Progesterone-mediated oocyte maturation (hsa04914)

Classification:
Target-based classification of drugs > Nuclear receptors > Estrogen like receptors > 3-Ketosteroid receptor > NR3C3 (PGR)

Comment:
Progestin
Component of Enovid (TN)
Same as: C14249

Cross-references:
CAS: 68-23-5
PubChem: 47206926
LigandBox: D05207
NIKKAJI: J4.857G
